# Aluminum hydroxide
KEGG compound C13391

Properties:
  Formula: Al(OH)3
  Exact mass: 77.9898
  Mol weight: 78.00

Comment:
  Same as: D02416

Cross-references:
  CAS: 21645-51-2
  PubChem: 586133
  ChEBI: 33130
  NIKKAJI: J95.831J
